# Short-chain dehydrogenase/reductase ARMGADRAFT_1018421 (UniProt A0A2H3D8Y2, HMDBP12728); also called Melleolide biosynthesis cluster protein ARMGADRAFT_1018421

Organism: Armillaria gallica
EC: 1.1.1.-
Specific function: Short-chain dehydrogenase/reductase, part of the gene cluster that mediates the biosynthesis of melleolides, a range of antifungal and phytotoxic polyketide derivatives composed of an orsellinic acid (OA) moiety esterified to various sesquiterpene alcohols (Probable). The first step in melleolides biosynthesis is performed by the delta(6)-protoilludene synthase PRO1 which catalyzes the cyclization of farnesyl diphosphate to protoilludene (PubMed:21148562). The orsellinic acid synthase armB produces OA by condensing acetyl-CoA with 3 malonyl-CoA units in a three-round chain elongation reaction folowed by a C2-C7 ring closure (By similarity). ArmB further catalyzes the trans-esterification of OA to the various sesquiterpene alcohols resulting from the hydroxylation of protoilludene (By similarity). The melleolides cluster also includes 5 cytochrome P450 monooxygenases, 4 NAD(+)-dependent oxidoreductases, one flavin-dependent oxidoreductase, and one O-methyltransferase (By similarity). The cytochrome P450 monooxygenases may be involved in protoilludene hydroxylation to elaborate melleolides with multiple alcohol groups, such as melleolide D, which carries alcohol functionalities at C-4, C-5, C-10, and C-13 (By similarity). The role of the NAD(+)-dependent enzymes remains unknown (By similarity). Numerous melleolides, including arnamial, show 5'-O-methylation of the aromatic moiety which may be catalyzed by the methyltransferase encoded in the cluster (By similarity). The flavin-dependent oxidoreductase might represent the dehydrogenase yielding the aldehyde in position 1 of arnamial and other melleolides (By similarity). Finally, several halogenase localized outside of the cluster, are able to catalyze the transfer of a single chlorine atom to the melleolide backbone, resulting in a 6'-chloromelleolide product (By similarity).

## Associated metabolites
Chlorine atom

## Gene Ontology
Molecular function: oxidoreductase activity

## References
PMID 29085064, PMID 21376582, PMID 23864890, PMID 26952552, PMID 27592257, PMID 29614282, PMID 31488037, PMID 21148562, PMID 25746621, PMID 30963893, PMID 31746694